An enzyme

Name of this enzyme: Transferred to 3.4.22.10
EC 3.4.4.18
Class: Hydrolases > Acting on peptide bonds (peptidases) > Peptidyl peptide hydrolases (deleted sub-subclass)

Comment
Transferred entry: streptococcus peptidase A. Now EC 3.4.22.10, streptopain

History
EC 3.4.4.18 created 1961, deleted 1972
